RPS4XP11 (Homo sapiens): relations recorded in Comparative Toxicogenomics Database

RPS4XP11 is affected by methylparaben [PMID 31745603].